Quinine
Rattus norvegicus, Comparative Toxicogenomics Database, MeSH D011803

Quinine results in decreased activity of protein:
- Cyp2c11, Cyp2c6, Cyp2d2 (PMID 12814958)
- Cyp2d2 (PMID 15879494)
- Slco1a4 (PMID 11883641)

Interactions in context:
- ABCB1B protein affects the uptake of Quinine analog (PMID 11934808)
- Quinine inhibits the reaction [CYP2D2 protein results in increased metabolism of 3-(2-(N,N-diethyl-N-methylammonium)ethyl)-7-methoxy-4-methylcoumarin] (PMID 19858067)
- Quinine inhibits the reaction [CYP2D6 protein results in increased oxidation of Chlorpyrifos] (PMID 14979094)
- GRM1 protein affects the susceptibility to Quinine (PMID 19174448)
- Quinine inhibits the reaction [SLC22A1 protein results in increased uptake of 1-Methyl-4-phenylpyridinium] (PMID 16142924)
- Quinine inhibits the reaction [SLCO1A4 protein results in increased uptake of Digoxin] (PMID 11883641)

Effects on cell and tissue processes:
- Quinine results in increased excitatory postsynaptic potential, in Hippocampus, Pyramidal Cells (PMID 12401338)
- Quinine results in decreased inhibitory postsynaptic potential, in Hippocampus, Pyramidal Cells (PMID 12401338)
- Quinine inhibits the reaction [N-(3-oxododecanoyl)homoserine lactone results in increased membrane hyperpolarization], in Thymocytes (PMID 29427588)
- [azoxystrobin co-treated with Quinine] results in increased positive regulation of membrane depolarization, in Thymocytes, Cell Membrane (PMID 30629953)
- Quinine inhibits the reaction [Terbutaline results in decreased regulation of cell size], in Fetus, Lung, Epithelial Cells (PMID 8661497)
- Quinine affects regulation of monoatomic ion transmembrane transporter activity, in Spiral Ganglion (PMID 9582223)
- Quinine affects regulation of monoatomic ion transmembrane transporter activity, in CA1 Region, Hippocampal, Pyramidal Cells (PMID 12401338)
